Pathway figure: CXCR3 Isoforms play functional roles in seemingly opposing directions
Paper: CXCR3 in Carcinoma Progression. Bo Ma, et al. Histol Histopathol. ;30(7):781-792. PMC4571436, F2
Automatic matches of the figure's words to Homo sapiens gene names (unchecked): CXCL9, SRC, SOCS3, JAK2, BACH1, STAT3, MCL1

Caption: CXCR3 Isoforms play functional roles in seemingly opposing directions. CXCR3A signaling mainly via Gαi or Gαq subunits activates phospholipase C-beta (PLC-β) to initiate calcium influx; mu-calpain (calpain-1) is subsequently activated to facilitate motility or even cause anoikis in endothelial cells (via β-3 integrin cleavage). Gα protein also activates PI3K-AKT and Src-Ras-ERK signaling pathways to promote cell migration and survival/proliferation. CXCR3B signaling via Gαs or Gαq subunits to trigger protein kinase A (PKA) to inhibit m-calpain (calpain 2) results in the inhibition of migration. CXCR3-B activates p38 MAPK-p21-Socs3 pathway to prevent JAK2-stats3 activation. In breast cancer, CXCR3-B activation promotes the activation of p38 MAPK and inhibition of ERK1/2 that associates with an increased nuclear localization of Bach-2 and nuclear export of Nrf2. The modulation of Bach-1/Nfr2 nuclear localization down-regulates HO-1, and these events can promote increased apoptosis and reduced proliferation of breast cancer cells.
